Organism: Mus musculus
Source: miRTarBase
Content: experimentally tested microRNA to target interactions; genes are those of the organism named

Weak evidence from HITS-CLIP聽, PMID 24038734 (2):
Msantd1, Sectm1b

microRNA: hsa-miR-6746-3p
